Regulon: Glycine regulon
Organism: Nitrobacter winogradskyi Nb-255
Source: RegPrecise 3
Regulator type: RNA regulatory element
Size: 3 genes in 1 operons
Method: comparative genomics reconstruction; positions are relative to the first gene's start codon
Biological process: Glycine metabolism
Effector: Glycine
Regulator family: RF00504
Regulog: Glycine - Rhizobiales

Regulated operons:
Operon gcvT-gcvH-gcvP
  Element: GTTTAGTCGCGCCGG... at -246 (score 48.3); ACTGGTTACATCTGG... at -144 (score 38.8)
  gcvT (Nwi_1286): Aminomethyltransferase (glycine cleavage system T protein) (EC 2.1.2.10)
  gcvH (Nwi_1285): Glycine cleavage system H protein
  gcvP (Nwi_1284): Glycine dehydrogenase [decarboxylating] (glycine cleavage system P1 protein) (EC 1.4.4.2) / Glycine dehydrogenase [decarboxylating] (glycine cleavage system P2 protein) (EC 1.4.4.2)
